Compound: Borrelidin
KEGG compound C15687

[Properties]
  Formula: C28H43NO6
  Exact mass: 489.309
  Mol weight: 489.6441
  Sequence: 0 trans-Cyclopentane-1,2-dicarboxylate  1 Mad  2 Mad  3 Mtk 4 Mte  5 Mte  6 Mte  7 Mtk  8 Man
  Type: PK
  Organism: Streptomyces parvulus
  Gene: 0 BorA1 [UP:Q70I02]; 1 BorA2 [UP:Q70I01]; 2-3 BorA3 [UP:Q70I00]; 4 BorA4 [UP:Q70HZ9]; 5-7 BorA5 [UP:Q70HZ8]; 8 BorA6 [UP:Q70HZ7]

[Cross-references]
  CAS: 7184-60-3
  PubChem: 47205013
  ChEBI: 78661
  KNApSAcK: C00047195
  NIKKAJI: J881.979C
